Left side:
- rifamycin SV ortho-naphthoquinone carboxamide [rifamycin SV ortho-naphthoquinone carboxamide(2−)]: CHEBI:142727; formula C37H45NO13, charge -2; SMILES CO[C@@H](/C=C/O[C@@]1(C)Oc2c(C)c([O-])c3c(c2C1=O)C([O-])=CC(=O)C3=O)[C@@H](C)[C@@H](OC(C)=O)[C@H](C)[C@H](O)[C@H](C)[C@@H](O)[C@@H](C)/C=C/C=C(/C)C(N)=O
Right side:
- rifamycin SV para-naphthoquinone carboxamide [rifamycin SV para-naphthoquinone carboxamide(2−)]: CHEBI:142728; formula C37H45NO13, charge -2; SMILES CO[C@@H](/C=C/O[C@@]1(C)Oc2c(C)c([O-])c3c(c2C1=O)C(=O)C=C([O-])C3=O)[C@@H](C)[C@@H](OC(C)=O)[C@H](C)[C@H](O)[C@H](C)[C@@H](O)[C@@H](C)/C=C/C=C(/C)C(N)=O
Reaction SMILES (left to right): CO[C@@H](/C=C/O[C@@]1(C)OC2=C(C)C([O-])=C3C(=O)C(=O)C=C([O-])C3=C2C1=O)[C@@H](C)[C@@H](OC(C)=O)[C@H](C)[C@H](O)[C@H](C)[C@@H](O)[C@@H](C)/C=C/C=C(/C)C(N)=O>>CO[C@@H](/C=C/O[C@@]1(C)OC2=C(C)C([O-])=C3C(=O)C([O-])=CC(=O)C3=C2C1=O)[C@@H](C)[C@@H](OC(C)=O)[C@H](C)[C@H](O)[C@H](C)[C@@H](O)[C@@H](C)/C=C/C=C(/C)C(N)=O
Status: approved, chemically balanced.

Literature: PMID:29398560

These participants make up RHEA:58652: rifamycin SV ortho-naphthoquinone carboxamide = rifamycin SV para-naphthoquinone carboxamide
Comment: RHEA:58652 part of RHEA:58676
